Kinetic measurements of one enzymatic reaction
Aeromonas hydrophila: Endoribonucleases producing other than XX-phosphomonoesters (EC 3.1.27), Q07465. Source: Relatedness of a periplasmic, broad-specificity RNase from Aeromonas hydrophila to RNase I of Escherichia coli and to a family of eukaryotic RNases (PMID 7685334).
  - forward direction; rate law Michaelis-Menten; recombinant; 22 °C; concentration(unknown compound) 2e-06 katal l^-1, Vmax 1.383e-06 M s^-1, Km(Uridylyl-(3'-5')-adenosine) 0.001 M, concentration(Uridylyl-(3'-5')-adenosine) 2.5e-05 to 0.0002 M
  - forward direction; rate law Michaelis-Menten; recombinant; 22 °C; Km(Uridylyl-(3'-5')-adenosine) 0.0003 M, Vmax 2.083e-06 M s^-1, concentration(Uridylyl-(3'-5')-adenosine) 2.5e-05 to 0.0002 M, concentration(unknown compound) 2.667e-05 katal l^-1
Bos taurus: pancreatic ribonuclease (EC 4.6.1.18), RNASE1 (P61823). Source: Relatedness of a periplasmic, broad-specificity RNase from Aeromonas hydrophila to RNase I of Escherichia coli and to a family of eukaryotic RNases (PMID 7685334).
  - forward direction; tissue pancreas; rate law Michaelis-Menten; 22 °C; concentration(Uridylyl-(3'-5')-adenosine) 2.5e-05 to 0.0002 M, Km(Uridylyl-(3'-5')-adenosine) 0.0002 M, Vmax 1.333e-06 M s^-1, concentration(unknown compound) 0.0008 mg/ml

Reaction: H2O + Uridylyl-(3'-5')-adenosine <-> UMP + Adenosine (SABIO-RK)